Pathway figure: Downstream effects of chemoattractant-induced GPCR activation
Paper: Neutrophil chemoattractant receptors in health and disease: double-edged swords. Mieke Metzemaekers, et al. Cell Mol Immunol. 2020 May;17(5):433-450. PMC7192912, F3
Candidate Mus musculus genes, from OCR of the figure and alias matching: ac, Apk, Src

Caption: Downstream effects of chemoattractant-induced GPCR activation. Activation of chemoattractant receptors by their cognate ligands evokes a conformational change and the exchange of guanosine diphosphate (GDP) for guanosine trisphosphate (GTP), followed by dissociation of the heterotrimeric G protein into a Gαi subunit and a Gβγ dimer. The Gαi subunit mediates the inhibition of adenylyl cyclase (AC), resulting in a reduction in intracellular cyclic adenosine monophosphate (cAMP) concentrations. The Gβγ dimer initiates two parallel signaling cascades. Activation of phospholipase Cβ (PLCβ) enables the processing of phosphatidylinositol (4,5)-bisphosphate (PIP2) into diacylglycerol (DAG) and inositol 1,4,5-trisphosphate (IP3) and the downstream activation of protein kinase C (PKC) isoforms. Second, the activation of phosphoinositide 3-kinase γ (PI3Kγ) facilitates the conversion of PIP2 into phosphatidylinositol (3,4,5)-trisphosphate (PIP3) and the downstream activation of extracellular signal–regulated kinases (ERK) and phosphokinase B (Akt). Activation of Src kinases presumably occurs via an independent yet uncharacterized pathway (indicated by question marks). Phosphorylation of the receptor at the COOH-terminus enables binding of the β-arrestin adaptor proteins that uncouple the receptor during conventional G protein-dependent intracellular events
